Niacin and lovastatin
KEGG drug D10292
Also called: Advicor (TN)

Properties:
Component: Nicotinic acid, Lovastatin

Efficacy:
Antihyperlipidemic

Diseases:
Hypercholesterolemia

Classification:
Anatomical Therapeutic Chemical (ATC) classification > C CARDIOVASCULAR SYSTEM > C10 LIPID MODIFYING AGENTS > C10B LIPID MODIFYING AGENTS, COMBINATIONS > C10BA Combinations of various lipid modifying agents > C10BA01 Lovastatin and nicotinic acid

Comment:
Treatment of hypercholesterolemia
ATC code: C10BA01

Cross-references:
PubChem: 163312323
